Reaction: ATP-dependent ferredoxin:protochlorophyllide-a 7,8-oxidoreductase
KEGG reaction R06282

[Equation]
Chlorophyllide + Oxidized ferredoxin + 2 ADP + 2 Orthophosphate <=> Protochlorophyllide + Reduced ferredoxin + 2 ATP + 2 H2O

[Compounds]
* H2O (C00001, H2O)
* ATP (C00002, C10H16N5O13P3)
* ADP (C00008, C10H15N5O10P2)
* Orthophosphate (C00009, H3PO4)
* Reduced ferredoxin (C00138)
* Oxidized ferredoxin (C00139)
* Chlorophyllide (C02139, C35H34MgN4O5)
* Protochlorophyllide (C02880, C35H32MgN4O5)

[Substrate-product pairs]
* ATP / ADP (RC00002)
* Chlorophyllide / Protochlorophyllide (RC01008)

[Pathways]
* Porphyrin metabolism (map00860)
* Metabolic pathways (map01100)
* Biosynthesis of secondary metabolites (map01110)

[Enzymes]
* ferredoxin:protochlorophyllide reductase (ATP-dependent) (EC 1.3.7.7)

[Orthologs]
* light-independent protochlorophyllide reductase subunit L (chlL, K04037)
* light-independent protochlorophyllide reductase subunit N (chlN, K04038)
* light-independent protochlorophyllide reductase subunit B (chlB, K04039)

[Cross-references]
* RHEA: 28205
